Curated chemical-gene interactions, Comparative Toxicogenomics Database
Organism: Danio rerio

The compound results in increased expression of mRNA:
- aclya, adh8b, aldh1a2, aldh2.2, celf3a, cyp26a1, dhfr, sardh, tyms (PMID 32979392)

The compound results in decreased expression of mRNA:
- acox1, cpt1b, hmgcra, pex11a (PMID 32979392)

Effects on cell and tissue processes:
- the compound affects pericardium development, in Embryo, Nonmammalian, Pericardium (PMID 32979392)
- the compound affects vitellogenesis, in Embryo, Nonmammalian (PMID 32979392)

Compound: methyl cellosolve (MeSH C005219)
